NAA30 (Homo sapiens): relations recorded in Comparative Toxicogenomics Database
Pathway Commons computed the links between genes from records about chemicals. Many just mean that two genes share a chemical or a treatment in the cited papers.

NAA30 has its expression controlled by INS [PMID 28628672].
NAA30 has its state changed by OGA.
NAA30 is affected by 3-isobutyl-1-methyl-7H-xanthine [PMID 28628672]; FR900359 [PMID 37730182]; Resveratrol [PMID 23557933]; atrazine [PMID 22378314]; benzo[a]pyrene [PMID 15034205, 19770486, 20064835, 21839799, 26238291, 27901495]; bisphenol A [PMID 28628672]; caffeine [PMID 35688186]; coumarin [PMID 35688186]; dexamethasone [PMID 28628672]; dicrotophos [PMID 28302478]; enzyme inhibitor [PMID 23301498]; indometacin [PMID 28628672]; ivermectin [PMID 32959892]; methylmercury chloride [PMID 28001369]; perfluorooctane-1-sulfonic acid [PMID 25812627]; perfluorooctanoic acid [PMID 25812627]; sodium arsenite [PMID 30528433]; urethane [PMID 28818685]; valproic acid [PMID 26272509, 28001369].